RHEA:67976: lycopene beta-cyclase

Enzyme classification: EC 5.5.1.19, lycopene beta-cyclase
Equation: all-trans-neurosporene = beta-zeacarotene
Left side:
- all-trans-neurosporene [neurosporene]: CHEBI:16833; formula C40H58, charge 0; SMILES CC(C)=CCC/C(C)=C/C=C/C(C)=C/C=C/C(C)=C/C=C/C=C(C)/C=C/C=C(\C)CC/C=C(\C)CCC=C(C)C
Right side:
- beta-zeacarotene [β-zeacarotene]: CHEBI:27533; formula C40H58, charge 0; SMILES CC(C)=CCC/C(C)=C/CC/C(C)=C/C=C/C(C)=C/C=C/C=C(C)/C=C/C=C(C)/C=C/C1=C(C)CCCC1(C)C
Reaction SMILES (left to right): CC(C)=CCC/C(C)=C/C=C/C(C)=C/C=C/C(C)=C/C=C/C=C(C)/C=C/C=C(\C)CC/C=C(\C)CCC=C(C)C>>CC(C)=CCC/C(C)=C/CC/C(C)=C/C=C/C(C)=C/C=C/C=C(C)/C=C/C=C(C)/C=C/C1=C(C)CCCC1(C)C
Status: approved, chemically balanced.
Cross-references: MetaCyc RXN-8038; KEGG R04801
Specific form of: a carotenoid psi-end derivative = a carotenoid beta-end derivative (RHEA:55620)

Enzymes curated in Swiss-Prot (3 proteins, 3 organisms):
- Capsicum annuum (Capsicum pepper): LCY1, Lycopene beta cyclase, chloroplastic/chromoplastic (Q43415; physiological direction left-to-right; experimental; PMID:20460582)
- Pantoea ananas (Erwinia uredovora): crtY, Lycopene beta-cyclase (P21687; physiological direction left-to-right; experimental; PMID:8898919)
- Synechococcus elongatus (strain ATCC 33912 / PCC 7942 / FACHB-805) (Anacystis nidulans R2): crtL, Lycopene beta cyclase (Q55276; physiological direction left-to-right; experimental; PMID:7919981)

Literature: PMID:8898919
